Pathway: glycine biosynthesis
Organism: Streptococcus pneumoniae (strain Taiwan19F-14)

Class: Amino-acid biosynthesis

Sub-pathway: glycine from L-serine
Step 1 of 1: Serine hydroxymethyltransferase, gene glyA (SPT_1076), UniProt C1CRE4, EC 2.1.2.1
  (6R)-5,10-methylene-5,6,7,8-tetrahydrofolate + glycine + H2O = (6S)-5,6,7,8-tetrahydrofolate + L-serine [RHEA:15481]
  Cofactors: pyridoxal 5'-phosphate
  Location: Cytoplasm
  Function: Catalyzes the reversible interconversion of serine and glycine with tetrahydrofolate (THF) serving as the one-carbon carrier. This reaction serves as the major source of one-carbon groups required for the biosynthesis of purines, thymidylate, methionine, and other important biomolecules. Also exhibits THF-independent aldolase activity toward beta-hydroxyamino acids, producing glycine and aldehydes, via a retro-aldol mechanism.
  Evidence for the pathway: by sequence model
